A KEGG ortholog group

[Pathways]
* Phototransduction (map04744)

[Diseases]
* Congenital stationary night blindness (H00787)
* Achromatopsia (H00971)

[Functional classification]
* KEGG Orthology (KO) > Brite Hierarchies > Protein families: signaling and cellular processes > GTP-binding proteins
* GTP-binding proteins > Heterotrimeric G-proteins > Alpha Subunits > Alpha type 1 (Gi/o) [OT]

The ortholog described above: guanine nucleotide-binding protein G(t) subunit alpha 1/2
KEGG ortholog K04631
Symbol: GNAT1_2

[Genes in model organisms]
* Homo sapiens (human): GNAT1, GNAT2
* Mus musculus (house mouse): Gnat1, Gnat2
* Rattus norvegicus (rat): Gnat1, Gnat2
* Danio rerio (zebrafish): gnat1, gnat2

[References]
* Milligan G and Kostenis E. Heterotrimeric G-proteins: a short history. Br J Pharmacol 147 Suppl 1:S46-55 (2006) doi:10.1038/sj.bjp.0706405
* Wettschureck N and Offermanns S. Mammalian G proteins and their cell type specific functions. Physiol Rev 85:1159-204 (2005) doi:10.1152/physrev.00003.2005
